Lipoprotein cargo loading in COPII-mediated ER to Golgi transport (Human)
Organism: Homo sapiens
Type: Gene Ontology causal activity model

Activities:
1. guanyl-nucleotide exchange factor activity, enabled by PREB [PMID 32358066]
   input: SAR1B [PMID 32358066]
   occurs in: endoplasmic reticulum exit site [PMID 27170179]
   part of: COPII vesicle coat assembly (part of endoplasmic reticulum to Golgi vesicle-mediated transport (part of lipoprotein transport)) [PMID 32358066]
   directly positively regulates (+) step 2 (SAR1B G protein activity) [PMID 32358066]

2. G protein activity, enabled by SAR1B [PMID 32358066]
   input: SURF4 [PMID 33186557]
   occurs in: endoplasmic reticulum exit site [PMID 33186557]
   part of: COPII-coated vesicle cargo loading (part of endoplasmic reticulum to Golgi vesicle-mediated transport (part of lipoprotein transport)) [PMID 33186557]
   directly positively regulates (+) step 3 (SURF4 COPII receptor activity) [PMID 32358066]

3. COPII receptor activity, enabled by SURF4 [PMID 33186557]
   occurs in: endoplasmic reticulum exit site [PMID 33186557]
   part of: COPII-coated vesicle cargo loading (part of endoplasmic reticulum to Golgi vesicle-mediated transport (part of lipoprotein transport)) [GO_REF:0000024]

Gene products: PREB, SAR1B, SURF4